Possible Homo sapiens genes, matched automatically to the figure's text: VEGFA, TGFB1, INSR, MMP2, TGFBR2, SMAD2, GCK

Caption: The model depicts the multiple mechanisms by which NXT inhibits the development of diabetic nephropathy in db/db mice. Based on the results in this study, NXT treatment inhibits DN in db/db mice by regulating the following signaling pathways: ①, ②: direct inhibition of VEGFA and TGFβ1 expression, thereby protecting podocytes from injury and consequently improving glomerular filtration dysfunction; reduction of ECM protein accumulation through inhibition of TGFβ pathway to inhibit glomerulosclerosis; ③, ④: induction of liver GCK expression through activation of Akt pathway and activation of muscle Glut4 which is associated with activation of Akt and AMPK.
Paper: NaoXinTong Capsules inhibit the development of diabetic nephropathy in db/db mice. Shu Yang, et al. Sci Rep. 2018;8:9158. PMC6002396, Figure 8
Pathway figure: Model depicts the multiple mechanisms by which NXT inhibits the development of diabetic nephropathy in db/db mice
